Relations of Homo sapiens KTI12 in Comparative Toxicogenomics Database, through Pathway Commons

KTI12 is affected by Delta(9)-tetrahydrocannabinol [PMID 29691375]; benzo[a]pyrene [PMID 27901495]; caffeine [PMID 35688186]; copper(II) sulfate [PMID 19549813]; formaldehyde [PMID 20655997]; paracetamol [PMID 29067470]; quercetin [PMID 21632981]; sodium arsenite [PMID 28589171]; urethane [PMID 28818685].